Pathway figure: Multi-component feedback loops and multi-component signaling networks involving SNAIL and non-coding RNAs
Paper: Interplay among SNAIL Transcription Factor, MicroRNAs, Long Non-Coding RNAs, and Circular RNAs in the Regulation of Tumor Growth and Metastasis. Klaudia Skrzypek, et al. Cancers (Basel). 2020 Jan;12(1):209. PMC7017348, F5
Automatic matches of the figure's words to Homo sapiens gene names (unchecked): IGF1R, ZNF652, CTNNB1, NUMB, TCF4, ZEB1, FN1

Caption: Multi-component feedback loops and multi-component signaling networks involving SNAIL and non-coding RNAs. (A) Negative regulation between SNAIL and miR-182. (B) Negative regulation between SNAIL and miR-203. (C) Negative regulation between SNAIL and miR-34. (D) Feedback loop between SNAIL, miR-493, and IGF1R. (E) Feedback loop between SNAIL, circ-ZNF652, miR-203, and miR-502-5p. (F) Signaling pathway involving SNAIL, β-catenin, miR-146a, and Numb. (G) Signaling pathway involving SNAIL, ZEB1, miR-200a, and circ-ZEB1. (H) Negative regulation between SLUG and miR-203. (I) Negative regulation among SLUG, miR-1, and miR-200. (J) Signaling pathway involving SNAIL, ZEB1, miR-200c, and FN1 ceRNA.
